Organism: Homo sapiens
Source: PhosphoSitePlus regulatory sites

Modified sites with a known effect (4):
- K143 monomethylation: VSQCTTGkNEVTLEF | domain SSrecog | function: molecular association, regulation | protein binding: L3MBTL iso4 (induced) | PMID 23583077
- S510 phosphorylation: SSSNEGDsDRDEKKR | function: activity, inhibited | process: transcription, altered | PMID 15659405
- S657 phosphorylation: KSSSRQLsESFKSKE | function: activity, inhibited | process: transcription, altered | PMID 15659405
- S688 phosphorylation: KRRRSEDsEEEELAS | function: activity, inhibited | process: transcription, altered | PMID 15659405

Protein: SSRP1 (structure specific recognition protein 1)
Protein type: Nucleolus; RNA-binding; Transcription initiation complex; Transcription, coactivator/corepressor
UniProt: Q08945
